collectin sub-family member 11
KEGG ortholog K10066
Symbol: COLEC11

## Pathways
Phagosome (map04145)

## Genes in model organisms
Homo sapiens (human): COLEC11
Mus musculus (house mouse): Colec11
Rattus norvegicus (rat): Colec11
Danio rerio (zebrafish): colec11
